Reaction: CMP + Diisopentadecanoylphosphatidylserine = L-serine + CDP-1,2-diisopentadecanoylglycerol
Not balanced or not checked.
Compounds:
- CMP (MNXM1103302; chebi:60377), C9H12N3O8P, charge -2, SMILES NC1=NC(=O)N([C@@H]2O[C@H](COP(=O)([O-])[O-])[C@@H](O)[C@H]2O)C=C1
- Diisopentadecanoylphosphatidylserine (MNXM11397; seedM:cpd15692)
- L-serine (MNXM737787; chebi:33384), C3H7NO3, charge 0, SMILES [NH3+][C@@H](CO)C(=O)[O-]
- CDP-1,2-diisopentadecanoylglycerol (MNXM8381; seedM:cpd15686)

The same reaction in each source database:
- ModelSEED: L-Serine + CDP-1,2-diisopentadecanoylglycerol = CMP + 2 H+ + Diisopentadecanoylphosphatidylserine

Names: isopentadecanoyl-CDPdiacylglycerol-serine O-phosphatidyltransferase; CDP-diacylglycerol--serine O-phosphatidyltransferase
EC numbers: 2.7.8.8 (CDP-diacylglycerol--serine O-phosphatidyltransferase)
Source identifiers: ModelSEED rxn10229
MetaNetX MNXR136225
